Organism: Mus musculus (Mouse)

Member: NEDD8-activating enzyme E1 regulatory subunit, gene Nae1, UniProt Q8VBW6
  Regulation: Binding of TP53BP2 to the regulatory subunit NAE1 decreases neddylation activity.
  Location: Cell membrane
  Function: Regulatory subunit of the dimeric UBA3-NAE1 E1 enzyme. E1 activates NEDD8 by first adenylating its C-terminal glycine residue with ATP, thereafter linking this residue to the side chain of the catalytic cysteine, yielding a NEDD8-UBA3 thioester and free AMP. E1 finally transfers NEDD8 to the catalytic cysteine of UBE2M. Necessary for cell cycle progression through the S-M checkpoint. Overexpression of NAE1 causes apoptosis through deregulation of NEDD8 conjugation (By similarity). The covalent attachment of NEDD8 to target proteins is known as 'neddylation' and the process is involved in the regulation of cell growth, viability and development.
Member: E3 ubiquitin-protein ligase RBX1, gene Rbx1, UniProt P62878, EC 2.3.2.27, 2.3.2.32
  S-ubiquitinyl-[E2 ubiquitin-conjugating enzyme]-L-cysteine + [acceptor protein]-L-lysine = [E2 ubiquitin-conjugating enzyme]-L-cysteine + N(6)-ubiquitinyl-[acceptor protein]-L-lysine.
  S-[NEDD8-protein]-yl-[E2 NEDD8-conjugating enzyme]-L-cysteine + [cullin]-L-lysine = [E2 NEDD8-conjugating enzyme]-L-cysteine + N(6)-[NEDD8-protein]-yl-[cullin]-L-lysine.
  Location: Cytoplasm. Nucleus
  Function: E3 ubiquitin ligase component of multiple cullin-RING-based E3 ubiquitin-protein ligase (CRLs) complexes which mediate the ubiquitination and subsequent proteasomal degradation of target proteins, including proteins involved in cell cycle progression, signal transduction, transcription and transcription-coupled nucleotide excision repair (PubMed:22118460, PubMed:33590678, PubMed:35978186). CRLs complexes and ARIH1 collaborate in tandem to mediate ubiquitination of target proteins, ARIH1 mediating addition of the first ubiquitin on CRLs targets (By similarity). The functional specificity of the E3 ubiquitin-protein ligase complexes depends on the variable substrate recognition components (By similarity). As a component of the CSA complex mediates ubiquitination of Pol II subunit RPB1 at 'Lys-1268', a critical TC-NER checkpoint (By similarity). Core component of the Cul7-RING(FBXW8) ubiquitin ligase complex, which mediates the ubiquitination and subsequent proteasomal degradation of target proteins (By similarity). Core component of a Cul9-RING ubiquitin ligase complex composed of CUL9 and RBX1, which mediates mono-ubiquitination of p53/TP53 (By similarity). Through the RING-type zinc finger, seems to recruit the E2 ubiquitination enzyme, like CDC34, to the complex and brings it into close proximity to the substrate (By similarity). Probably also stimulates CDC34 autoubiquitination (By similarity). May be required for histone H3 and histone H4 ubiquitination in response to ultraviolet and for subsequent DNA repair (By similarity). Promotes the neddylation of CUL1, CUL2, CUL4 and CUL4 via its interaction with UBE2M (By similarity). The E3 ubiquitin-protein ligase activity of the complex is dependent on the neddylation of the cullin subunit (By similarity). The E3 ubiquitin-protein ligase activity is regulated by the COP9 signalosome (CSN), which restores the ligase to its inactive state and resets it for substrate recognition by reversing the activating neddylation on the cullin (By similarity). Involved in the ubiquitination of KEAP1, ENC1 and KLHL41 (By similarity). In concert with ATF2 and CUL3, promotes degradation of KAT5 thereby attenuating its ability to acetylate and activate ATM (By similarity). As part of a multisubunit complex composed of elongin BC complex (ELOB and ELOC), elongin A/ELOA, RBX1 and CUL5; polyubiquitinates monoubiquitinated POLR2A (By similarity).
  Evidence for the pathway: by similarity
Member: RING-box protein 2, gene Rnf7, UniProt Q9WTZ1, EC 2.3.2.27, 2.3.2.32
  S-ubiquitinyl-[E2 ubiquitin-conjugating enzyme]-L-cysteine + [acceptor protein]-L-lysine = [E2 ubiquitin-conjugating enzyme]-L-cysteine + N(6)-ubiquitinyl-[acceptor protein]-L-lysine.
  S-[NEDD8-protein]-yl-[E2 NEDD8-conjugating enzyme]-L-cysteine + [cullin]-L-lysine = [E2 NEDD8-conjugating enzyme]-L-cysteine + N(6)-[NEDD8-protein]-yl-[cullin]-L-lysine.
  Location: Cytoplasm. Nucleus
  Evidence for the pathway: by similarity
Member: NEDD8-activating enzyme E1 catalytic subunit, gene Uba3, UniProt Q8C878, EC 6.2.1.64
  ATP + [NEDD8 protein] + [E1 NEDD8-activating enzyme]-L-cysteine = AMP + diphosphate + [E1 NEDD8-activating enzyme]-S-[NEDD8 protein]-yl-L-cysteine.
  Regulation: Binding of TP53BP2 to the regulatory subunit NAE1 decreases activity.
  Function: Catalytic subunit of the dimeric UBA3-NAE1 E1 enzyme. E1 activates NEDD8 by first adenylating its C-terminal glycine residue with ATP, thereafter linking this residue to the side chain of the catalytic cysteine, yielding a NEDD8-UBA3 thioester and free AMP. E1 finally transfers NEDD8 to the catalytic cysteine of UBE2M. Down-regulates steroid receptor activity. Necessary for cell cycle progression.
Member: NEDD8-conjugating enzyme UBE2F, gene Ube2f, UniProt Q9CY34, EC 2.3.2.34
  [E1 NEDD8-activating enzyme]-S-[NEDD8 protein]-yl-L-cysteine + [E2 NEDD8-conjugating enzyme]-L-cysteine = [E1 NEDD8-activating enzyme]-L-cysteine + [E2 NEDD8-conjugating enzyme]-S-[NEDD8-protein]-yl-L-cysteine. PMID:19250909
  Evidence for the pathway: experimental (PMID:19250909, PMID:38574733)
Member: NEDD8-conjugating enzyme UBE2F-B, gene Ube2fb, UniProt Q3UWQ3, EC 2.3.2.34
  [E1 NEDD8-activating enzyme]-S-[NEDD8 protein]-yl-L-cysteine + [E2 NEDD8-conjugating enzyme]-L-cysteine = [E1 NEDD8-activating enzyme]-L-cysteine + [E2 NEDD8-conjugating enzyme]-S-[NEDD8-protein]-yl-L-cysteine.
  Evidence for the pathway: by similarity
Member: NEDD8-conjugating enzyme Ubc12, gene Ube2m, UniProt P61082, EC 2.3.2.34
  [E1 NEDD8-activating enzyme]-S-[NEDD8 protein]-yl-L-cysteine + [E2 NEDD8-conjugating enzyme]-L-cysteine = [E1 NEDD8-activating enzyme]-L-cysteine + [E2 NEDD8-conjugating enzyme]-S-[NEDD8-protein]-yl-L-cysteine.
  Function: Accepts the ubiquitin-like protein NEDD8 from the UBA3-NAE1 E1 complex and catalyzes its covalent attachment to other proteins. The specific interaction with the E3 ubiquitin ligase RBX1, but not RBX2, suggests that the RBX1-UBE2M complex neddylates specific target proteins, such as CUL1, CUL2, CUL3 and CUL4. Involved in cell proliferation.

Pathway: protein neddylation (protein modification) in Mus musculus (Mouse).
